Pathway figure: Phosphatidylcholine biosynthesis in C
Paper: Conserved ion and amino acid transporters identified as phosphorylcholine-modified N-glycoproteins by metabolic labeling with propargylcholine in Caenorhabditis elegans cells. Casey J Snodgrass, et al. Glycobiology. 2015 Apr;25(4):403-411. PMC4339876, F1
Text mining of the figure suggests these Caenorhabditis elegans genes: cka-2, cka-1, pmt-2, pmt-1, pcyt-1

Caption: Phosphatidylcholine biosynthesis in C. elegans. (A) The structures of choline and PG-choline are shown. (B) The de novo choline or Kennedy pathway (gray box) converts choline (Cho) into phosphatidylcholine (PtdCho). The Kennedy enzymes are found ubiquitously in eukaryotes, except in Giardia lamblia. The nematode phosphobase methylation pathway (white box) converts phosphoethanolamine (pEA) into phosphocholine (PCho). The multiple methylation of pEA to PCho also occurs in plants and Plasmodium falciparum, catalyzed by a single phosphoethanolamine methyltransferase, PEAMT.
